sn-glycerol-3-phosphate transport system permease protein ugpE (ugpE, b3451, UniProt P10906)

Organism: Escherichia coli K-12 MG1655
Location: Cell inner membrane; Multi-pass membrane protein
General function: Involved in transporter activity
Specific function: Part of the binding-protein-dependent transport system for sn-glycerol-3-phosphate; probably responsible for the translocation of the substrate across the membrane

Metabolites:
Adenosine triphosphate; ADP; Glycerol 2-phosphate; Glycerol 3-phosphate; Glycerophosphocholine; Glycerophosphoglycerol; Glycerophosphoserine; Glycerylphosphorylethanolamine; Hydrogen ion; Phosphate; Sn-Glycero-3-phospho-1-inositol; Water

Gene Ontology:
Component: cell part; membrane
Function: transporter activity
Process: establishment of localization; transport

References:
PMID 9278503, PMID 15919996, PMID 16738553, PMID 3062310, PMID 8041620